One subsystem of Published model iMA945, a genome-scale metabolic model of an organism that the file does not name: 16 reactions.
The model file names no subsystems; reactions are grouped by the subsystem or pathway that their identifiers have in BiGG, VMH, KEGG or MetaCyc, so a group may be only a fragment of its pathway.

reaction | equation | compartment | EC | gene rule | PMID
aspartate kinase | asp-L + atp ⇌ 4pasp + adp | cytoplasm | 2.7.2.4 | - | -
aspartate-semialdehyde dehydrogenase | aspsa + nadp + pi ⇌ 4pasp + h + nadph | cytoplasm | 1.2.1.11 | - | -
L-allo-threonine dehydrogenase | athr-L + nadp ⇌ 2aobut + h + nadph | cytoplasm | 1.1.1.381 | - | -
L-2-amino-3-oxobutanoate decarboxylation (spontaneous) | 2aobut + h → aact + co2 | cytoplasm | 1.1.1.381 | - | -
homoserine dehydrogenase (NADPH) | hom-L + nadp ⇌ aspsa + h + nadph | cytoplasm | 1.1.1.3 | - | -
dihydrodipicolinate synthase | aspsa + pyr → 23dhdp + 2 h2o + h | cytoplasm | - | - | -
dihydrodipicolinate reductase (NADPH) | 23dhdp + h + nadph → nadp + thdp | cytoplasm | 1.3.1.26 | - | -
tetrahydrodipicolinate succinylase | h2o + succoa + thdp → coa + sl2a6o | cytoplasm | 2.3.1.117 | - | -
succinyldiaminopimelate transaminase | akg + sl26da ⇌ glu-L + sl2a6o | cytoplasm | 2.6.1.17 | - | -
homoserine kinase | atp + hom-L → adp + h + phom | cytoplasm | 2.7.1.39 | - | -
threonine synthase | h2o + phom → pi + thr-L | cytoplasm | 4.2.3.1 | - | -
phospho-L-threonine phosphatase (periplasmic) | h2o + thrp → pi + thr-L | periplasm | 3.1.3 | - | -
succinyl-diaminopimelate desuccinylase | h2o + sl26da → 26dap-LL + succ | cytoplasm | 3.5.1.18 | - | -
diaminopimelate epimerase | 26dap-LL ⇌ 26dap-M | cytoplasm | 5.1.1.7 | - | -
diaminopimelate decarboxylase | 26dap-M + h → co2 + lys-L | cytoplasm | 4.1.1.20 | - | -
lysine decarboxylase | h + lys-L → 15dap + co2 | cytoplasm | 4.1.1.18 | - | -

Subsystem: Threonine and Lysine Metabolism